Pathway: protein ubiquitination
Organism: Aquarana catesbeiana (American bullfrog) (Rana catesbeiana)

Class: Protein modification

Member: Ubiquitin-conjugating enzyme E2 S, gene ube2s, UniProt C1C3R6, EC 2.3.2.23
  S-ubiquitinyl-[E1 ubiquitin-activating enzyme]-L-cysteine + [E2 ubiquitin-conjugating enzyme]-L-cysteine = [E1 ubiquitin-activating enzyme]-L-cysteine + S-ubiquitinyl-[E2 ubiquitin-conjugating enzyme]-L-cysteine.
  Function: Catalyzes the covalent attachment of ubiquitin to other proteins. Acts as an essential factor of the anaphase promoting complex/cyclosome (APC/C), a cell cycle-regulated ubiquitin ligase that controls progression through mitosis. Acts by specifically elongating 'Lys-11'-linked polyubiquitin chains initiated by the E2 enzyme ube2c/ubch10 on APC/C substrates, enhancing the degradation of APC/C substrates by the proteasome and promoting mitotic exit.
  Evidence for the pathway: by sequence model
